Reaction: H2O + N-Acetyl-4-nitro-L-phenylalanine methyl ester <-> Methanol + N-Acetyl-4-nitro-L-phenylalanine (SABIO-RK)

Bacillus amyloliquefaciens: subtilisin (EC 3.4.21.62).
  N-Acetyl-4-nitro-L-phenylalanine methyl ester + H2O => N-Acetyl-4-nitro-L-phenylalanine + Methanol; rate law Michaelis-Menten; pH 7.8, 25 °C; kcat/Km(N-Acetyl-4-nitro-L-phenylalanine methyl ester) 2.5e+04 ± 5500 M^-1 s^-1, kcat 421 ± 61 s^-1, Km(N-Acetyl-4-nitro-L-phenylalanine methyl ester) 0.0167 ± 0.0027 M
Bacillus amyloliquefaciens: subtilisin (EC 3.4.21.62), apr (P00782). Source: Kinetic specificities of BPN' and Carlsberg subtilisins. Mapping the aromatic binding site (PMID 102640).
  H2O + N-Acetyl-4-nitro-L-phenylalanine methyl ester => N-Acetyl-4-nitro-L-phenylalanine + Methanol; rate law Michaelis-Menten; pH 6.5, 25 °C; kcat/Km(N-Acetyl-4-nitro-L-phenylalanine methyl ester) 3200 ± 60 M^-1 s^-1, Km(N-Acetyl-4-nitro-L-phenylalanine methyl ester) 0.0078 ± 0.0001 M, kcat 25.1 ± 0.3 s^-1
Bacillus licheniformis: subtilisin (EC 3.4.21.62), subC (P00780). Source: Kinetic specificities of BPN' and Carlsberg subtilisins. Mapping the aromatic binding site (PMID 102640).
  H2O + N-Acetyl-4-nitro-L-phenylalanine methyl ester => Methanol + N-Acetyl-4-nitro-L-phenylalanine; rate law Michaelis-Menten; pH 7.8, 25 °C; Km(N-Acetyl-4-nitro-L-phenylalanine methyl ester) 0.0326 ± 0.0043 M, kcat 5520 ± 690 s^-1, kcat/Km(N-Acetyl-4-nitro-L-phenylalanine methyl ester) 1.69e+05 ± 3.1e+04 M^-1 s^-1
  H2O + N-Acetyl-4-nitro-L-phenylalanine methyl ester => Methanol + N-Acetyl-4-nitro-L-phenylalanine; rate law Michaelis-Menten; pH 6.5, 25 °C; Km(N-Acetyl-4-nitro-L-phenylalanine methyl ester) 0.0373 ± 0.0045 M, kcat/Km(N-Acetyl-4-nitro-L-phenylalanine methyl ester) 2.2e+04 ± 3900 M^-1 s^-1, kcat 805 ± 93 s^-1